Organism: Homo sapiens

Ligands in cell-cell communication lists:
24-Epibrassinolide: listed by MetaLinksDB; metabolite binding; score 339
D-Mannose: listed by MetaLinksDB; metabolite binding; score 439
Fumaric acid: listed by MetaLinksDB; metabolite binding; score 428
L-2,4-diaminobutyric acid: listed by MetaLinksDB; metabolite binding; score 428
beta-Sitostenone: listed by MetaLinksDB; metabolite binding; score 428

Receptor: STYK1
Protein name: Tyrosine-protein kinase STYK1